casein kinase I homolog HRR25
KEGG ortholog K14758
Symbol: HRR25
EC: 2.7.11.1

Pathways:
Ribosome biogenesis in eukaryotes (map03008)

Functional classification:
KEGG Orthology (KO) > Brite Hierarchies > Protein families: metabolism > Protein kinases
KEGG Orthology (KO) > Brite Hierarchies > Protein families: genetic information processing > Ribosome biogenesis
KEGG Orthology (KO) > Brite Hierarchies > Protein families: genetic information processing > Transfer RNA biogenesis
Enzymes > 2. Transferases > 2.7  Transferring phosphorus-containing groups > 2.7.11  Protein-serine/threonine kinases > 2.7.11.1  non-specific serine/threonine protein kinase
Protein kinases > Serine/threonine kinases: CK1 group > CK1 family [OT]
Ribosome biogenesis > Eukaryotic type > Pre-40S particles > Kinases
Ribosome biogenesis > Eukaryotic type > Pre-60S particles > Kinases
Transfer RNA biogenesis > Eukaryotic type > tRNA modification factors > Elongator related proteins

Genes in model organisms:
Saccharomyces cerevisiae (budding yeast): HRR25
Schizosaccharomyces pombe (fission yeast): hhp1, hhp2

Cross-references:
COG: COG0515

References:
Moreno-Bueno G et al. Isolation and characterization of casein kinase I from Dictyostelium discoideum. Biochem J 349:527-37 (2000) doi:10.1042/0264-6021:3490527
Ray P et al. The Saccharomyces cerevisiae 60 S ribosome biogenesis factor Tif6p is regulated by Hrr25p-mediated phosphorylation. J Biol Chem 283:9681-91 (2008) doi:10.1074/jbc.M710294200
Schafer T et al. Hrr25-dependent phosphorylation state regulates organization of the pre-40S subunit. Nature 441:651-5 (2006) doi:10.1038/nature04840
Mehlgarten C et al. Elongator function depends on antagonistic regulation by casein kinase Hrr25 and protein phosphatase Sit4. Mol Microbiol 73:869-81 (2009) doi:10.1111/j.1365-2958.2009.06811.x
